smyd2b (ZFIN:ZDB-GENE-041001-201)
Organism: Danio rerio
Type: Gene Ontology causal activity model

Annotated activities:
- smyd2b acts causally upstream of or within heart contraction [genetic interaction: PMID 23047121]
- smyd2b acts causally upstream of or within heart development [genetic interaction: PMID 23047121]